Tryptophan metabolism in Mus musculus (Mouse)

Class: Amino-acid metabolism

Member: Glutaryl-CoA dehydrogenase, mitochondrial, gene Gcdh, UniProt Q60759, EC 1.3.8.6
  glutaryl-CoA + oxidized [electron-transfer flavoprotein] + 2 H(+) = (2E)-butenoyl-CoA + reduced [electron-transfer flavoprotein] + CO2 [RHEA:13389]
  Cofactors: FAD
  Location: Mitochondrion matrix
